chitinase (GH18, class II) (EC 3.2.1.14): catalytic mechanism

Chitinase A1 from Bacillus circulans catalyses the hydrolysis of the 1,4-beta linkages of N-acetyl-D glucosamine polymers of chitin. For bacteria, this hydrolysis is utilised primarily as carbon and energy sources. Chitinase A1 is proposed to be very similar to hen egg-white lysozyme, differing only in that it undergoes a 'substrate assisted' mechanism.
Reference protein: Chitinase A1, chiA1 (P20533) of Niallia circulans (Bacillus circulans)
Reaction: N-acetyl-beta-D-glucosaminyl-(1->4)-N-acetyl-beta-D-glucosamine (CHEBI:50670) + water (CHEBI:15377) => N-acetyl-D-glucosamine (CHEBI:506227) + N-acetyl-D-glucosamine (CHEBI:506227)

Mechanism proposal 1 (rating 2 of 3): The nitrogen atom of the substrate pushes electrons up toward the acetyl group, causing the oxygen atom of the acetyl to nucleophilically attack the C1 atom of the substrate. This breaks the C1-O bond, and the leaving group oxygen atom is protonated by Glu 204. Asp 202 and Tyr 279 distort the substrate to encourage the intiatial nucleophilic attack. Asp 200, Asp202 and Tyr279 stabilise the positive charge on the substrate. Glu 204 then acts as a general base, deprotonating a water molecule and activating it for nucleophilic attack on the substrate C1 atom. The N-acetyl group is reformed, and the product leaves.
Step 1. The substrate is distorted in the active site this causes the nitrogen of the N-acetyl group to push electrons into the carbonyl oxygen which then attacks C1 of the glycosidic bond. This causes the bond to be broken upon protonation from Glu204 and a cyclic oxazolinium ion to be formed. This is stabilized by Asp200, Asp202 and Tyr279.
Step 2. Glu204 activates a water molecule which hydrolyses the cyclic intermediate and the product is formed.
Chemical components: cyclisation, overall product formed, native state of enzyme regenerated, bimolecular nucleophilic substitution, hydrolysis, decyclisation, overall reactant used, proton transfer, intramolecular nucleophilic substitution
References: doi:10.1021/ja970674i; Identification of glutamic acid 204 and aspartic acid 200 in chitinase A1 of Bacillus circulans WL-12 as essential residues for chitinase activity. (PMID:8103047); doi:10.1046/j.1432-1033.2003.03923.x

Catalytic residues:
- Asp202 (Asp202 in PDB 1itx chain A, CATH 3.20.20.80): electrostatic stabiliser, steric role
- Tyr279 (Tyr279 in PDB 1itx chain A, CATH 3.20.20.80): electrostatic stabiliser, steric role
- Asp200 (Asp200 in PDB 1itx chain A, CATH 3.20.20.80): electrostatic stabiliser
- Glu204 (Glu204 in PDB 1itx chain A, CATH 3.20.20.80): activator, increase nucleophilicity, promote heterolysis, proton acceptor, proton donor
